A biochemical reaction

Equation:
Nocardicin C + 4 Reduced ferredoxin + 4 H+ + 2 Oxygen <=> Nocardicin A + 4 Oxidized ferredoxin + 3 H2O

Compounds:
- H2O (C00001, H2O)
- Oxygen (C00007, O2)
- H+ (C00080, H)
- Reduced ferredoxin (C00138)
- Oxidized ferredoxin (C00139)
- Nocardicin A (C01941, C23H24N4O9)
- Nocardicin C (C17351, C23H26N4O8)

Substrate-product pairs:
- NADPH / NADP+ (RC00001)
- Nocardicin A / Nocardicin C (RC03299)

Pathways:
- Monobactam biosynthesis (map00261)
- Metabolic pathways (map01100)
- Biosynthesis of secondary metabolites (map01110)

Modules:
- Nocardicin A biosynthesis, L-pHPG + arginine + serine => nocardicin A (M00736)

The reaction described above: nocardicin C,reduced ferredoxin:O2 oxidoreductase (nocardicin A-forming)
KEGG reaction R10882

Enzymes:
- nocardicin C N-oxygenase (EC 1.14.15.43)
- (EC 1.14.13.-)

Orthologs:
- nocardicin C N-oxygenase (nocL, K19106)

Comment:
- three-step reaction (see R13423+R13424+R13425)
